arap3 (ZFIN:ZDB-GENE-091019-1)
Organism: Danio rerio
Type: Gene Ontology causal activity model

Annotated activities:
- arap3 acts causally upstream of or within lymphangiogenesis [PMID 24163130]